Phyllalbine
KEGG compound C10863

[Properties]
  Formula: C16H21NO4
  Exact mass: 291.1471
  Mol weight: 291.34

[Classification]
  Phytochemical compounds > Alkaloids > Alkaloids derived from ornithine > Tropane alkaloids

[Cross-references]
  CAS: 4540-25-4
  PubChem: 13046
  ChEBI: 8176
  KNApSAcK: C00002298
  J-GLOBAL: J2.781.924I
